GNL1 (Homo sapiens): relations recorded in Comparative Toxicogenomics Database
This database curates links between chemicals and genes. Its gene-to-gene pairs are inferred by rule, often only because both genes are linked to the same chemical, so the cited papers may not show a direct effect.

GNL1 has its expression controlled by FGF2 [PMID 37664457].
GNL1 is affected by 2,4-dibromophenyl 2,4,6-tribromophenyl ether [PMID 31675489]; 3,3',5,5'-tetrabromobisphenol A [PMID 31675489]; Arsenic [PMID 25304211]; FR900359 [PMID 37730182]; Selenium [PMID 19244175]; all-trans-retinoic acid [PMID 33167477]; aristolochic acid A [PMID 33212167]; benzo[a]pyrene [PMID 26238291, 27901495]; benzo[a]pyrene diol epoxide I [PMID 26238291]; bisphenol A [PMID 31601247]; bisphenol F [PMID 31601247]; caffeine [PMID 35688186]; coumarin [PMID 35688186]; decabromodiphenyl ether [PMID 31675489]; doxorubicin [PMID 29803840]; fulvestrant [PMID 31601247]; ozone [PMID 35430440]; quercetin [PMID 35688186]; ribonucleotide; sunitinib [PMID 31533062]; valproic acid [PMID 23179753, 25979313, 27188386].